Organism: Homo sapiens

Ligands in cell-cell communication lists:
- F2 (Prothrombin): listed by Baccin 2019 (via LIANA), CellChatDB (via LIANA), CellChatDB v2, CellPhoneDB v5, CellTalkDB, Cellinker (via LIANA), ConnectomeDB2025, EMBRACE (via LIANA), HPMR (via LIANA), LIANA consensus, LRdb, NicheNet v1, NicheNet v2, OmniPath ligrecextra, Pavlicev 2017, Qiao 2014, Ramilowski 2015, connectomeDB2020, iTALK; PARs signalling; secreted signaling; KEGG: hsa04080; Adhesion by Prothrombin; ligand-receptor; secreted ligand; literature supported; stimulation; PMID 11356985, 12732212
- CTSG (Cathepsin G): listed by CellChatDB (via LIANA), CellChatDB v2, NicheNet v1, NicheNet v2, OmniPath ligrecextra; PARs signalling; secreted signaling; KEGG: hsa04080; predicted; stimulation; PMID 11307827
- PRSS1 (Serine protease 1): listed by CellChatDB (via LIANA), CellChatDB v2, LIANA consensus, NicheNet v2, OmniPath ligrecextra; PARs signalling; secreted signaling; KEGG: hsa04080; stimulation
- PRSS2 (Trypsin-2): listed by CellChatDB (via LIANA), CellChatDB v2, LIANA consensus, NicheNet v2, OmniPath ligrecextra; PARs signalling; secreted signaling; KEGG: hsa04080; stimulation
- PRSS3 (Trypsin-3): listed by CellChatDB (via LIANA), CellChatDB v2, LIANA consensus, NicheNet v2, OmniPath ligrecextra; PARs signalling; secreted signaling; KEGG: hsa04080; stimulation
- GZMA (Granzyme A): listed by CellChatDB (via LIANA), CellChatDB v2, LIANA consensus, OmniPath ligrecextra; PARs signalling; secreted signaling; KEGG: hsa04080; stimulation
- PLG (Plasminogen): listed by CellChatDB (via LIANA), CellChatDB v2, LIANA consensus, OmniPath ligrecextra; PARs signalling; secreted signaling; KEGG: hsa04080; stimulation
- AGT (Angiotensinogen): listed by NicheNet v1; predicted
- ANXA1 (Annexin A1): listed by NicheNet v1; predicted
- APP (Amyloid-beta precursor protein): listed by NicheNet v1; predicted
- AVP (Vasopressin-neurophysin 2-copeptin): listed by NicheNet v1; predicted
- CCK (Cholecystokinin): listed by NicheNet v1; predicted
- CDH5 (Cadherin-5): listed by NicheNet v1; predicted
- Calcium: listed by MetaLinksDB; metabolite binding; score 900
- EDN1 (Endothelin-1): listed by NicheNet v1; predicted
- EDN2 (Endothelin-2): listed by NicheNet v1; predicted
- EDN3 (Endothelin-3): listed by NicheNet v1; predicted
- F11R (Junctional adhesion molecule A): listed by NicheNet v1; predicted
- GAST (Gastrin): listed by NicheNet v1; predicted
- GCG (Pro-glucagon): listed by NicheNet v1; predicted
- GHRL (Appetite-regulating hormone): listed by NicheNet v1; predicted
- GNRH1 (Progonadoliberin-1): listed by NicheNet v1; predicted
- GRP (Gastrin-releasing peptide): listed by NicheNet v1; predicted
- Guanosine diphosphate: listed by MetaLinksDB; metabolite binding; score 900
- Guanosine triphosphate: listed by MetaLinksDB; metabolite binding; score 900
- HCRT (Hypocretin neuropeptide precursor): listed by NicheNet v1; predicted
- JAM2 (Junctional adhesion molecule B): listed by NicheNet v1; predicted
- JAM3 (Junctional adhesion molecule C): listed by NicheNet v1; predicted
- KISS1 (Metastasis-suppressor KiSS-1): listed by NicheNet v1; predicted
- KNG1 (Kininogen-1): listed by NicheNet v1; predicted
- NMB (Neuromedin-B): listed by NicheNet v1; predicted
- NMS (Neuromedin-S): listed by NicheNet v1; predicted
- NMU (Neuromedin-U): listed by NicheNet v1; predicted
- NPFF (Pro-FMRFamide-related neuropeptide FF): listed by NicheNet v1; predicted
- NPS (Neuropeptide S): listed by NicheNet v1; predicted
- NTS (Neurotensin/neuromedin N): listed by NicheNet v1; predicted
- OXT (Oxytocin-neurophysin 1 proprotein): listed by NicheNet v1; predicted
- PMCH (Pro-MCH): listed by NicheNet v1; predicted
- PROK1 (Prokineticin-1): listed by NicheNet v1; predicted
- PROK2 (Prokineticin-2): listed by NicheNet v1; predicted
- QRFP (Orexigenic neuropeptide QRFP): listed by NicheNet v1; predicted
- SAA1 (Serum amyloid A-1 protein): listed by NicheNet v1; predicted
- TAC1 (Protachykinin-1): listed by NicheNet v1; predicted
- TAC3 (Tachykinin-3): listed by NicheNet v1; predicted
- TRH (Pro-thyrotropin-releasing hormone): listed by NicheNet v1; predicted
- UTS2 (Urotensin-2): listed by NicheNet v1; predicted
- UTS2B (Urotensin-2B): listed by NicheNet v1; predicted
- XCL1 (Lymphotactin): listed by NicheNet v1; predicted
- XCL2 (Cytokine SCM-1 beta): listed by NicheNet v1; predicted

Receptor: F2RL2
Protein name: Proteinase-activated receptor 3